camptothecin biosynthesis (MetaCyc pathway; reactions matched in BKMS-react)

-  (EC SPONTANEOUS): 3-alpha(S)-strictosidine + H2O = strictosamide + CO2
   note: The reactants and products of this reaction have been isolated, however, it is unclear whether it is an enzymatically catalyzed reaction or a spontaneous one. The reaction is unbalanced |CITS: [12620359]|.; natural substrates
   ids: MetaCyc RXN-10859
-  (EC 1.14.14): strictosamide ketolactam + dioxygen + reduced [NADPH-hemoprotein reductase] = pumiloside + H2O + oxidized [NADPH-hemoprotein reductase]
   note: natural substrates, generic, protein
   ids: MetaCyc RXN-14030
- no enzyme assigned: strictosamide + dioxygen = strictosamide ketolactam
   note: natural substrates
   ids: MetaCyc RXN-19633
- no enzyme assigned: Pumiloside <=> Deoxypumiloside
   note: oxidoreduction   incomplete reaction; natural substrates
   ids: KEGG R08489; MetaCyc RXN-14031
- no enzyme assigned: deoxypumiloside = camptothecin + D-glucopyranose
   note: natural substrates
   ids: MetaCyc RXN-14036
Gene names in square brackets are Swiss-Prot proteins with that EC number.